# NadQ regulon

Organism: Oceanicaulis alexandrii HTCC2633
Source: RegPrecise 3
Regulator type: Transcription factor
Regulation mode: repressor
Size: 4 genes in 2 operons
Method: comparative genomics reconstruction; positions are relative to the first gene's start codon

Regulated operons:
Operon nadA-nadB-nadC
  Sites: TTAGGCTCATGTAGAGCAAAA at -119 (score 5.1); AAATGCTCATATCGAGCATAA at -54 (score 5.9)
  nadA (OA2633_14311): Quinolinate synthetase (EC 4.1.99.-)
  nadB (OA2633_14306): L-aspartate oxidase (EC 1.4.3.16)
  nadC (OA2633_14301): Quinolinate phosphoribosyltransferase [decarboxylating] (EC 2.4.2.19)
Operon nadE
  Site: AAATACTCATCCTGAGCATAA at -51 (score 5.8)
  nadE (OA2633_07784): NAD synthetase (EC 6.3.1.5)

Biological process: NAD biosynthesis
Regulator family: NadQ
Regulator locus tag: OA2633_14321
Regulog: NadQ - Rhodobacterales
